Reproductive-Stage Heat Stress in Cereals: Impact, Plant Responses and Strategies for Tolerance Improvement
Reproductive-Stage Heat Stress in Cereals: Impact, Plant Responses and Strategies for Tolerance Improvement. Tinashe Zenda, et al. Int J Mol Sci. 2022 Jul;23(13):6929. PMC9266455, F2

Phytohormonal signalling networks mediating plant HS response. The ABA signalling pathway evokes the ABA-mediated HS response through activation of downstream HSFs (e.g., HSFA6b), which then stimulate HSPs expression. The expressed HSPs invigorate photosynthesis and protein homeostasis under HS conditions, consequently leading to improved HS tolerance. Additionally, ABA mediates HS tolerance in a nitric-oxide (NO)-dependent manner, whereby the respiratory burst oxidase homologs (RBOHs), H2O2 and NO-transduced HS signals regulate osmolytes accumulation and antioxidant enzyme activities. In addition, ABA modulates the levels of carbohydrates and energy status via accelerated transport and enhanced metabolism of sucrose to enhance plant HS tolerance. Meanwhile, sucrose alone may act as a regulatory signal and/or provide energy, thereby contributing to HS tolerance. However, ABA has been shown to inhibit brassinosteroids (BRs) functioning in HS response. BRs activate HSPs through BR-controlled transcription factors such as Brassinosteroid Insensitive 1 (BRI1), EMS-Suppressor 1 (BES1), Brassinazole Resistant 1 (BRZ1) and phytochrome interacting factors (PIFs, e.g., PIF4, PIF7, etc.). BES1 may also evoke the heat shock response pathway mediated by ABA-repressed PP2 C-type phosphatases. BZR1 and PIFs, as regulated by BRs, play critical roles in auxin-mediated thermomophogenesis, by regulating the expression of auxin-biosynthesis genes, via auxin-responsive factors (ARFs). The YUCCA8 (YUC8) and Transport Inhibitor Response 1 (TIR) also play central regulatory roles in this BR-Auxin signalling pathway. Meanwhile, the chromatin-modifying enzyme Histone Deacetylase 9 (HDA9) mediates histone deacetylation at YUC8 nucleosomes to promote H2A.Z depletion, which then allows for the binding of the transcriptional regulator, e.g., PIF4 to YUC8 promoter. Conversely, light/thermo- receptors Crytochrome 1 (CRY1) and Phytochrome B (PhyB) suppress the HS-induced activation of PIFs and the expression of auxin-responsive genes. In addition, BR-mediated HS tolerance has pointed to a crosstalk that possibly exists among BRs with ABA and SA signalling pathways, through these hormones sharing similar transcriptional targets. Salicylic acid (SA) is known to trigger HSFs, which then activate HSPs to restore protein homeostasis, thereby inducing HS tolerance. Additionally, SA increases reactive oxygen species (especially H2O2) accumulation, which triggers the activation of antioxidant enzymes, consequently improving HS tolerance. Furthermore, SA enhances proline biosynthesis resulting in increased antioxidant enzyme activities and maintenance of photosynthetic activity under HS conditions. Exogenously applied jasmonic acid (JA) increases the accumulation of jasmonates such as methyl jasmonate, 12-oxophytodienoic acid and JA-isoleucine (JA-Ile), which activate the antioxidant defense system, consequently leading to HS tolerance. Meanwhile, JA and SA have exhibited cross-linkage, while JA and ET are antagonistic in their HS response regulation. Ethylene (ET)-mediated signalling involves ET modulating the transcript levels of HSFs (e.g., HSFA1a and HSFA2a, b, etc., which then stimulate ET-signalling-related genes (e.g., Ethylene Insensitive 2, Ethylene Insensitive-Like 1, Ethylene Insensitive-Like 2, etc.). Meanwhile, auxin plays a critical role in HS-induced thermomorphogenesis. Note: Arrows depict positive regulation while lines with blunt ends indicate inhibition or negative regulation. Other abbreviations mentioned in the diagram: HSFs, heat shock factors; SOD, superoxide dismutase; POD, peroxidases; CAT, catalase.

Possible Homo sapiens genes, matched automatically to the figure's text: CRY1
